Pathway: S-adenosyl-L-methionine biosynthesis
Organism: Mycobacterium sp. (strain JLS)

Class: Amino-acid biosynthesis

Sub-pathway: S-adenosyl-L-methionine from L-methionine
Step 1 of 1: S-adenosylmethionine synthase, gene metK (Mjls_2414), UniProt A3PZ71, EC 2.5.1.6
  L-methionine + ATP + H2O = S-adenosyl-L-methionine + phosphate + diphosphate [RHEA:21080]
  Cofactors: Mg(2+), K(+)
  Location: Cytoplasm
  Function: Catalyzes the formation of S-adenosylmethionine (AdoMet) from methionine and ATP. The overall synthetic reaction is composed of two sequential steps, AdoMet formation and the subsequent tripolyphosphate hydrolysis which occurs prior to release of AdoMet from the enzyme.
  Evidence for the pathway: by sequence model
